# 2-C-methyl-D-erythritol 2,4-cyclodiphosphate synthase (gene ISPF, UniProt A6L0V6, HMDBP12243); also called MECDP-synthase, MECPP-synthase, MECPS

Organism: Phocaeicola vulgatus ATCC 8482
EC: 4.6.1.12
Specific function: Involved in the biosynthesis of isopentenyl diphosphate (IPP) and dimethylallyl diphosphate (DMAPP), two major building blocks of isoprenoid compounds. Catalyzes the conversion of 4-diphosphocytidyl-2-C-methyl-D-erythritol 2-phosphate (CDP-ME2P) to 2-C-methyl-D-erythritol 2,4-cyclodiphosphate (ME-CPP) with a corresponding release of cytidine 5-monophosphate (CMP).
Domains: YgbB (PF02542)

## Pathways
Biosynthesis of secondary metabolites (map01110); isopentenyl diphosphate biosynthesis via DXP pathway; Terpenoid backbone biosynthesis (map00900)

## Associated metabolites
2-C-Methyl-D-erythritol

## Gene Ontology
Biological process: terpenoid biosynthetic process; isopentenyl diphosphate biosynthetic process, methylerythritol 4-phosphate pathway
Molecular function: metal ion binding; 2-C-methyl-D-erythritol 2,4-cyclodiphosphate synthase activity

## References
PMID 17579514